Organism: Pseudomonas aeruginosa PAO1
Location: Cytoplasmic Membrane
General function: transport

Protein: AgtD (agtD, PA0606)